Organism: Aliivibrio fischeri (strain MJ11) (Vibrio fischeri)

Sub-pathway: glycine from L-serine
Step 1 of 1: Serine hydroxymethyltransferase, gene glyA (VFMJ11_0715), UniProt B5FBF0, EC 2.1.2.1
  (6R)-5,10-methylene-5,6,7,8-tetrahydrofolate + glycine + H2O = (6S)-5,6,7,8-tetrahydrofolate + L-serine [RHEA:15481]
  Cofactors: pyridoxal 5'-phosphate
  Location: Cytoplasm
  Evidence for the pathway: by sequence model

Pathway: glycine biosynthesis (amino-acid biosynthesis) in Aliivibrio fischeri (strain MJ11) (Vibrio fischeri).
